Leaf Extract of Mitrephora chulabhorniana Suppresses Migration and Invasion and Induces Human Cervical Cancer Cell Apoptosis through Caspase-Dependent Pathway
The Leaf Extract of Mitrephora chulabhorniana Suppresses Migration and Invasion and Induces Human Cervical Cancer Cell Apoptosis through Caspase-Dependent Pathway. Wutigri Nimlamool, et al. Biomed Res Int. 2022;2022:2028082. PMC9152413, F8

Explanatory image proposing that MC extract initiates cell apoptosis signaling and suppress migration/invasion of human cervical cancer cells, HeLa. The graphic was created with http://biorender.com/.
